Pathway figure: New insights into Chlamydia pathogenesis: Role of leukemia inhibitory factor
Paper: New insights into Chlamydia pathogenesis: Role of leukemia inhibitory factor. Jun Wang, et al. Front Cell Infect Microbiol. 2022;12:1029178. PMC9623337, F1
Text mining of the figure suggests these Homo sapiens genes: GRB2, GAB1, JAK1, LIF, LIFR, STAT3, SOCS3
Text mining of the figure suggests these Mus musculus genes: ras, Grb2, Gab1, Jak1, Lif, Stat3, Socs3

Caption: LIF signaling. LIF signaling occurs through a receptor complex of gp130 and LIFR. Under resting conditions, both receptor chains are constitutively associated with inactivated JAK1 molecules. Upon LIF stimulation, LIF binds to LIFR and gp130 and initiates signal transduction by transactivation of the gp130-bound and LIFR-bound JAK1 molecules. JAK1 then phosphorylates five tyrosine molecules on each receptor chain, which create the docking sites for the transcription factors STAT3 and SHP-2, leading to activation of JAK/STAT3, MAPK and PI3K/AKT signaling pathways. The docking site also recruits transcription factor SOCS3, which is a predominant negative pathway that inhibits JAK-STAT3 activation. By controlling cellular differentiation, survival and self-renewal, these pathways collectively contribute to specific physiological and immunological processes such as tissue homeostasis, hematopoiesis, pregnancy, bone remodeling, neuromuscular system, inflammatory conditions, and cancer ( and ).
